Edc4: innate immunity interactions
Curated in InnateDB. Organism: Mus musculus.

Edc4 interacts with Rc3h1 (physical association). anti bait coimmunoprecipitation, T-helper 1 cell, embryonic stem cell, PMID 20639877; anti tag coimmunoprecipitation, fibroblast, embryonic fibroblast cell line, PMID 20639877